Subunit: PALS1
Organism: Homo sapiens

Complexes listed under this subunit:
1. CRB1, PALS1 [PDB; PDB:4uu5]
2. MPP4-MPP5-CRB1 complex: CRB1, PALS1, MPP4 [CORUM, Compleat; PMID 15914641]
3. CRB3-PALS1-PATJ cell polarity complex: MPDZ, PALS1, PATJ, CRB3 [Compleat; PMID 12527193]
4. Crb1-Mupp1-Pals1-Mpp4 complex: MPDZ, CRB1, CRB2, PALS1, PATJ, MPP4 [Compleat; PMID 15316081]
5. CRB1-MPP5-INADL complex: CRB1, PALS1, PATJ [CORUM, Compleat, ComplexPortal; PMID 28424578, 14755292, 11927608, 32411799]
6. CRUMBS2-PALS1-PATJ cell polarity complex: CRB2, PALS1, PATJ [ComplexPortal; PMID 14755292, 26404741, 19625503, 32411799]
7. CRUMBS3-PALS1-PATJ cell polarity complex: PALS1, PATJ, CRB3 [ComplexPortal; PMID 16129888, 14755292, 19625503, 32411799]
8. RICH1/AMOT polarity complex, Flag-Amot precipitated: MPDZ, AMOT, MPP7, ARHGAP17, AMOTL1, PALS1, PATJ, AMOTL2 [CORUM, Compleat; PMID 16678097]